Possible Homo sapiens genes, matched automatically to the figure's text: HYCC1, KRAS, HRAS, NRAS, ZHX2, ARAF, BRAF, RAF1, MAP2K7, MAP2K1, MAP2K2, EPHB2, MAPK1, MAPK3, SOD2, CDKN1A, TCEAL1, NSG1, H3P16, CDKL1, CDKL2, CDKL3, CDKL4, CDKL5, CDK3, CDK4, CDK5, CDK6, CDK7, CDK8, CDK9, CDK10, CDK11A, CDK11B, CDK12, CDK13, CDK14, CDK15, CDK16, CDK17, CDK18, CDK19, CDK20, CDK1, CDK2, CCND1, CCND2, CCND3, E2F3

Caption: Inhibition of cell proliferation and induction of apoptosis in GBM cells via the EGFR/RAS/RAF/MEK/ERK pathway by 6-gingerol. 6-gingerol Inhibits GBM cell growth by suppressing the EGFR/RAS/RAF/MEK/ERK Pathway, enhancing mitochondrial ROS production, and facilitating apoptosis. Concurrently, 6-gingerol augments p21 expression, resulting in cell cycle arrest in GBM Cell lines. This dual mechanism acts as an anti-tumor grow
Paper: 6-Gingerol Induced Apoptosis and Cell Cycle Arrest in Glioma Cells via MnSOD and ERK Phosphorylation Modulation. Sher-Wei Lim, et al. Biomol Ther (Seoul). 2025 Jan 1;33(1). PMC11704400, F7
Pathway figure: Inhibition of cell proliferation and induction of apoptosis in GBM cells via the EGFR/RAS/RAF/MEK/ERK pathway by 6-gingerol
